SNR9 (SGD:S000007292)
Organism: Saccharomyces cerevisiae S288C
Type: Gene Ontology causal activity model

Annotated activities:
- SNR9 has RNA binding; input RDN18-1 [physical interaction: PMID 3327689]
- SNR9 has RNA binding [direct assay: PMID 3327689]
- SNR9 has RNA binding; input RDN37-2 [physical interaction: PMID 3327689]
- SNR9 has RNA binding; input RDN18-2 [physical interaction: PMID 3327689]
- SNR9 has RNA binding; input RDN37-1 [physical interaction: PMID 3327689]
- SNR9 acts in rRNA pseudouridine synthesis [author statement without traceable support: PMID 15306656]
- SNR9 has rRNA pseudouridylation guide activity [author statement without traceable support: PMID 15306656]
Other statements:
- SNR9 (located in nucleolus) [direct assay: PMID 3327689]
- SNR9 (part of box H/ACA snoRNP complex) [physical interaction: PMID 15923376]